Kinetic measurements of one enzymatic reaction
Agkistrodon bilineatus: Serine endopeptidases (EC 3.4.21), P33588. Source: Isolation and characterization of a protein C activator from tropical moccasin venom (PMID 2385829).
  - forward direction; tissue venom; rate law Michaelis-Menten; pH 8.3, 37 °C; kcat 220 s^-1, concentration(unknown compound) 4.8e-10 to 7.2e-10 M, Km(Tosyl-Gly-Pro-Arg-p-nitroanilide) 0.0013 M
  - forward direction; tissue venom

Reaction: H2O + Tosyl-Gly-Pro-Arg-p-nitroanilide <-> 4-Nitroaniline + Tosyl-Gly-Pro-Arg (SABIO-RK)